apratastat
Homo sapiens, Comparative Toxicogenomics Database, MeSH C484302

Apratastat results in decreased secretion of protein:
- SDC1, SDC4 (PMID 19875451)
